Proposed model of airway tolerance
The hygiene hypothesis: immunological mechanisms of airway tolerance. Eline Haspeslagh, et al. Curr Opin Immunol. 2018 Oct;54:102-108. PMC6202673, F1

Proposed model of airway tolerance. In the absence of immunoregulatory pathways, epithelial barrier cells readily respond to allergen binding on their pattern recognition receptors, among which TLR4, by the secretion of inflammatory mediators (IL-1α, IL-25, IL-33, GM-CSF, CCL20, and others). These mediators license antigen-bearing IRF4+ CD11b+ conventional dendritic cells (cDC2s) to polarize naïve T cells to T helper 2 (Th2) cells in the lung-draining lymph nodes. Neonatal and germ-free mice are especially prone to develop such Th2 responses. Respiratory syncytial virus (RSV) infection and second hand cigarette smoke, two known asthma risk factors, increase IL-33 secretion and may thereby stimulate this pathway. Exposure to endotoxin, farm dust or microbial colonization blunts the epithelial response by increasing the expression of negative regulators. Epithelial IL-33 release is also inhibited by helminth-derived excreted and secreted products (HES). DCs devoid of epithelial activation signals do not induce T cell activation (Th0). Other protective factors impede T cell activity by influencing the maturation, antigen presentation, or phagocytic capacity of DCs. Some protective factors induce DCs that provoke regulatory T cell (Treg) activity or T helper 1 (Th1) activity. Regulatory macrophages (rM) can also induce Tregs, or block DC-mediated Th2-polarization. Abbreviations: HDM, house dust mite; TLR4, Toll like receptor 4; IL-1R, IL-1 receptor; H. pylori, Helicobacter pylori; L. lactis, Lactococcus lactis; SCFA, short chain fatty acids; AIP-2, anti-inflammatory protein 2.

Candidate Homo sapiens genes, from OCR of the figure and alias matching: TLR4, IL33, IL25, CCL20, IRF4
